melatonin degradation I

7 reactions in ModelSEED biochemistry, ordered through shared intermediates.

1. melatonin 6-hydroxylase (rxn21357): O2 + Melatonin + Reduced-Flavoproteins <=> H2O + H+ + 6-Hydroxymelatonin + Oxidized-Flavoproteins. EC 1.14.14.1
2. melatonin O-demethylase (rxn21358): O2 + Melatonin + Reduced-Flavoproteins <=> H2O + Formaldehyde + H+ + N-Acetylserotonin + Oxidized-Flavoproteins. EC 1.14.14.1
3. N-acetylserotonin UDP-glucuronosyltransferase (rxn21361): UDPglucuronate + N-Acetylserotonin => UDP + H+ + N-acetyl-5-hydroxytryptamine glucuronide. EC 2.4.1.17; dG'0 -16.3 +/- 0.6 kcal/mol (eQuilibrator)
4. 6-hydroxymelatonin sulfotransferase (rxn21359): Adenosine 3-5-bisphosphate + H+ + 6-hydroxymelatonin sulfate ester => 3-phosphoadenylylsulfate + 6-Hydroxymelatonin. EC 2.8.2.1
5. N-acetylserotonin sulfotransferase (rxn21360): Adenosine 3-5-bisphosphate + H+ + N-acetyl-5-hydroxytryptamine sulfate => 3-phosphoadenylylsulfate + N-Acetylserotonin. EC 2.8.2.1
6. unnamed reaction (rxn42084): O2 + Melatonin + Reduced flavin <=> H2O + H+ + 6-Hydroxymelatonin + Flavin
7. unnamed reaction (rxn48445): O2 + Melatonin + Reduced flavin <=> H2O + Formaldehyde + H+ + N-Acetylserotonin + Flavin

Classes: Melatonin Degradation; Hormone Degradation; Degradation/Utilization/Assimilation

Contained in: superpathway of melatonin degradation